# Isopentenyladenosine-5'-diphosphate
KEGG compound C16426
Also called: Isopentenyl-ADP; N6-(Dimethylallyl)adenosine 5'-diphosphate; N6-Prenyladenosine 5'-diphosphate

Properties:
* Formula: C15H23N5O10P2
* Exact mass: 495.0920
* Mol weight: 495.32

Reactions:
* Dimethylallyl diphosphate + ADP <=> Isopentenyladenosine-5'-diphosphate + Diphosphate (R08052, EC 2.5.1.112)
* Isopentenyladenosine-5'-diphosphate + [Reduced NADPH---hemoprotein reductase] + Oxygen <=> trans-Zeatin riboside diphosphate + [Oxidized NADPH---hemoprotein reductase] + H2O (R08054)
* Isopentenyladenosine-5'-triphosphate + H2O <=> Isopentenyladenosine-5'-diphosphate + Orthophosphate (R08061)
* Isopentenyladenosine-5'-diphosphate + H2O <=> N6-(delta2-Isopentenyl)-adenosine 5'-monophosphate + Orthophosphate (R08062)

Pathways:
* Zeatin biosynthesis (map00908)

Cross-references:
* PubChem: 47205723
* ChEBI: 71678
* J-GLOBAL: J1.923.854G
